Candidate Homo sapiens genes, from OCR of the figure and alias matching: GAS6, AXL, BRAF, GSK3B, ASS1

Caption: Schematic depicting the Arg-auxotrophic response. 1) induction of ROS production, 2) Gas6 secretion and activation of Axl, 3) association of Shp2 with Gas6/Axl , 4) activation of the Ras/PI3K/Akt/ERK/c-Myc pathway, 5) c-Myc binding to the E-box of ASS1 promoter and transcriptionally upregulating ASS1, 6) self-regulation of c-Myc, 7) feedback regulation of Axl by c-Myc, and 8) feedback inhibition of c-Myc and Axl expression by elevated ASS1. De-repression of HIF-1α from the E-box of ASS1 promoter by ADI is also indicated.
Paper: Gas6/Axl is the sensor of Arginine-Auxotrophic Response in Targeted Chemotherapy with Arginine-Depleting Agents. Wen-Bin Tsai, et al. Oncogene. ;35(13):1632-1642. PMC4835044, F8
Pathway figure: Schematic depicting the Arg-auxotrophic response
